# slitrk
Organism: Homo sapiens
Source: HGNC, functional category of intercellular communication
Parent category: receptor

Members (6):
1. SLITRK1, SLITRK2, SLITRK3, SLITRK4, SLITRK5, SLITRK6